Pate14 (MGI:MGI:3055869)
Organism: Mus musculus
Type: Gene Ontology causal activity model

Other statements:
- Pate14 (located in extracellular region (part of epithelium of seminal vesicle)) [PMID 16940290]
- Pate14 (located in extracellular region (part of seminal vesicle)) [PMID 16940290]